opuBABCD
Bacillus subtilis 168, DBTBS 4.1

Genes; Synonyms; Direction; Genome position; function, COG ID and conserved groups, where given
opuBA; proV; -; 3462105..3463250; COG1125E; opuCA-BAC
opuBB; proW; -; 3461435..3462088; COG1174E; opuCB-BAC
opuBC; proX; -; 3460503..3461423; COG1732M; opuCC-BAC
opuBD; proZ; -; 3459806..3460486; COG1174E; opuCD-BAC
Operon evidence: Genome analysis
Reference: Kappes RM, et al. (1999)
Comments:
Binding factor
Regulation; Location; Absolute position; Binding seq.(cis-element); Experimental evidence
SigA; Promoter; -42:+13; 3463307..3463361; GTAAACTTTTTATTTTATAAACTTTATTCTATAATGGGAAGCATTCAATTGTCTG
Kappes RM, et al. (1999): PE
Terminator sequence; Absolute position; Position from stop codon; Free energy [kcal/mol]
Downstream of
AAAAAGAGGCTGGAGTCCAGCCTCTTTTTTCTCTTTAAA >>>>>>>> <<<<<<<<
opuBD
